Pathway figure: The transforming growth factor B (TGFB) signaling pathway in cardiac fibrosisTGFB regulate phenotypes of the cells through activation of mothers against decapentaplegic (SMAD)-related pathway together with p38 pathway
Paper: Therapeutic application of adipose-derived stromal vascular fraction in myocardial infarction. Ilgiz Gareev, et al. iScience. 2024 May 17;27(5). PMC11088339, F2
Possible Homo sapiens genes, matched automatically to the figure's text: HT, SMAD2, SMAD3, SMAD4

Caption: The role of the transforming growth factor β (TGF-β) signaling pathway in cardiac fibrosisTGF-β regulate phenotypes of the cells through activation of mothers against decapentaplegic (SMAD)-related pathway together with p38 pathway. Direct effects on fibroblast-to-myofibroblast conversion and activation may likely be of greater importance, but TGF-β-induced fibrogenesis may be further related to its effect on macrophage phenotype, lymphocyte differentiation and function, and cardiomyocyte viability (see Figure 1) as well as activation of TGF- β targets genes like matrix metalloproteinases (MMPs). Note: ECM, extracellular matrix; TAK, transforming growth factor-β-activated kinase; MAPK, mitogen-activated protein kinase; MKK3/MKK6, mitogen-activated protein kinase kinase 3/6; MH1/MH2, DNA-binding domain 1/2
